# SND1-IT1
Organism: Homo sapiens
Identifier: Q9HBX3
Protein name: Uncharacterized protein encoded by SND1-IT1

Regulation collected from pathway and interaction resources:
E2F4 (Transcription factor E2F4) regulates transcription of SND1-IT1 [HTRIdb; PMID 17531812]